L-leucine biosynthesis in Burkholderia pseudomallei (strain 1106a)

Class: Amino-acid biosynthesis

Sub-pathway: L-leucine from 3-methyl-2-oxobutanoate
Step 1 of 4: 2-isopropylmalate synthase, gene leuA (BURPS1106A_1286), UniProt A3NT94, EC 2.3.3.13
  3-methyl-2-oxobutanoate + acetyl-CoA + H2O = (2S)-2-isopropylmalate + CoA + H(+) [RHEA:21524]
  Cofactors: Mn(2+)
  Location: Cytoplasm
  Evidence for the pathway: by sequence model
Step 2 of 4: 3-isopropylmalate dehydratase large subunit, gene leuC (BURPS1106A_A2316), UniProt A3P7N9, EC 4.2.1.33
  (2R,3S)-3-isopropylmalate = (2S)-2-isopropylmalate [RHEA:32287]
  Cofactors: [4Fe-4S] cluster
  Evidence for the pathway: by sequence model
Step 2 of 4: 3-isopropylmalate dehydratase small subunit, gene leuD (BURPS1106A_A2314), UniProt A3P7N7, EC 4.2.1.33
  (2R,3S)-3-isopropylmalate = (2S)-2-isopropylmalate [RHEA:32287]
  Evidence for the pathway: by sequence model
